Membrane Lipid Metabolism in Escherichia coli str. K-12 substr. MG1655
Subsystem of iML1515, a genome-scale metabolic model of Escherichia coli str. K-12 substr. MG1655. It holds 43 reactions and 17 genes.

reaction | equation | compartment | EC | gene rule | PMID
Acyl-CoA dehydrogenase (octadecanoyl-CoA) | FAD + Stearoyl-CoA (n-C18:0CoA) <=> FADH2 + Trans-Octadec-2-enoyl-CoA | cytosol | - | fadE [b0221] | -
3-hydroxyacyl-CoA dehydratase (3-hydroxyoctadecanoyl-CoA) | (S)-3-Hydroxyoctadecanoyl-CoA <=> H2O + Trans-Octadec-2-enoyl-CoA | cytosol | 4.2.1.134, 4.2.1.17 | fadJ [b2341] or fadB [b3846] | -
3-cis-2-trans-enoyl-CoA isomerase | Octadecenoyl-CoA (n-C18:1CoA) <=> Trans-Octadec-2-enoyl-CoA | cytosol | 5.3.3.8 | fadB [b3846] | -
Acyl-CoA dehydrogenase (dodecanoyl-CoA) | Dodecanoyl-CoA (n-C12:0CoA) + FAD <=> Trans-Dodec-2-enoyl-CoA + FADH2 | cytosol | 1.3.99.3, 1.3.99.-, 1.3.3.6, 1.3.8.8, 1.3.8.7 | fadE [b0221] | -
3-hydroxyacyl-CoA dehydratase (3-hydroxydodecanoyl-CoA) | (S)-3-Hydroxydodecanoyl-CoA <=> Trans-Dodec-2-enoyl-CoA + H2O | cytosol | 4.2.1.17, 4.2.1.74 | fadJ [b2341] or fadB [b3846] | -
Acyl-CoA dehydrogenase (octanoyl-CoA) | FAD + Octanoyl-CoA (n-C8:0CoA) <=> FADH2 + Trans-Oct-2-enoyl-CoA | cytosol | 1.3.99.3, 1.3.99.-, 1.3.3.6, 1.3.8.8, 1.3.8.7 | fadE [b0221] | -
3-hydroxyacyl-CoA dehydratase (3-hydroxyoctanoyl-CoA) | (S)-3-Hydroxyoctanoyl-CoA <=> H2O + Trans-Oct-2-enoyl-CoA | cytosol | 4.2.1.17, 4.2.1.74 | fadJ [b2341] or fadB [b3846] | -
Acyl-CoA dehydrogenase (hexanoyl-CoA) | FAD + Hexanoyl-CoA (n-C6:0CoA) <=> FADH2 + Trans-Hex-2-enoyl-CoA | cytosol | 1.3.99.3 | fadE [b0221] | -
3-hydroxyacyl-CoA dehydratase (3-hydroxyhexanoyl-CoA) | (S)-3-Hydroxyhexanoyl-CoA <=> H2O + Trans-Hex-2-enoyl-CoA | cytosol | 4.2.1.17, 4.2.1.74 | fadJ [b2341] or fadB [b3846] | -
Acyl-CoA dehydrogenase (decanoyl-CoA) | Decanoyl-CoA (n-C10:0CoA) + FAD <=> Trans-Dec-2-enoyl-CoA + FADH2 | cytosol | 1.3.99.3 | fadE [b0221] | -
3-hydroxyacyl-CoA dehydratase (3-hydroxydecanoyl-CoA) | (S)-3-Hydroxydecanoyl-CoA <=> Trans-Dec-2-enoyl-CoA + H2O | cytosol | 4.2.1.17, 4.2.1.74 | fadJ [b2341] or fadB [b3846] | -
Acyl-CoA dehydrogenase (tetradecanoyl-CoA) | FAD + Tetradecanoyl-CoA (n-C14:0CoA) <=> FADH2 + Trans-Tetradec-2-enoyl-CoA | cytosol | 1.3.99.3, 1.3.8.9, 1.3.99.-, 1.3.3.6, 1.3.8.8, 1.3.8.7 | fadE [b0221] | -
3-hydroxyacyl-CoA dehydratase (3-hydroxytetradecanoyl-CoA) | (S)-3-Hydroxytetradecanoyl-CoA <=> H2O + Trans-Tetradec-2-enoyl-CoA | cytosol | 4.2.1.17, 4.2.1.74 | fadJ [b2341] or fadB [b3846] | -
3-cis-2-trans-enoyl-CoA isomerase | Tetradecenoyl-CoA (n-C14:1CoA) <=> Trans-Tetradec-2-enoyl-CoA | cytosol | 5.3.3.8 | fadB [b3846] | -
3-hydroxyacyl-CoA dehydrogenase (3-oxooctadecanoyl-CoA), peroxisomal | 3-Oxooctadecanoyl-CoA + H+ + NADH <=> (S)-3-Hydroxyoctadecanoyl-CoA + NAD+ | cytosol | 1.1.1.35 | fadB [b3846] or fadJ [b2341] | -
Acetyl-CoA acyltransferase (hexadecanoyl-CoA), (r) | 3-Oxooctadecanoyl-CoA + CoA <=> Acetyl-CoA + Palmitoyl-CoA (n-C16:0CoA) | cytosol | - | fadI [b2342] or fadA [b3845] | -
Acetyl-CoA carboxylase | Acetyl-CoA + ATP + Bicarbonate => ADP + H+ + Malonyl CoA + Phosphate | cytosol | 6.4.1.2 | accD [b2316] and accB [b3255] and accC [b3256] and accA [b0185] | -
Malonyl-CoA-ACP transacylase | Acyl carrier protein + Malonyl CoA <=> CoA + Malonyl-[acyl-carrier protein] | cytosol | 2.3.1.85, 2.3.1.86, 2.3.1.0, 2.3.1.39, 2.3.1.- | acpP [b1094] and fabD [b1092] | -
Beta-ketoacyl-ACP synthase | Acetyl-ACP + H+ + Malonyl-[acyl-carrier protein] => Acyl carrier protein + Acetoacetyl-ACP + CO2 | cytosol | 2.3.1.180, 2.3.1.85, 2.3.1.86, 2.3.1.179, 2.3.1.-, 2.3.1.41 | fabB [b2323] or fabF [b1095] | -
Acetyl-CoA ACP transacylase | Acyl carrier protein + Acetyl-CoA <=> Acetyl-ACP + CoA | cytosol | 2.3.1.180, 2.3.1.85, 2.3.1.86, 2.3.1.179, 2.3.1.-, 2.3.1.38, 2.3.1.41 | acpP [b1094] and fabH [b1091] | -
Malonyl-ACP decarboxylase | H+ + Malonyl-[acyl-carrier protein] => Acetyl-ACP + CO2 | cytosol | 4.1.1.87 | fabB [b2323] | -
Beta-ketoacyl-ACP synthase (2) | Acetyl-CoA + H+ + Malonyl-[acyl-carrier protein] => Acetoacetyl-ACP + CO2 + CoA | cytosol | 2.3.1.180 | fabH [b1091] | -
Acetyl-CoA C-acyltransferase (tetradecanoyl-CoA) (r) | Acetyl-CoA + Tetradecanoyl-CoA (n-C14:0CoA) <=> 3-Oxohexadecanoyl-CoA + CoA | cytosol | 2.3.1.9, 2.3.1.16, 2.3.1.155 | fadI [b2342] or fadA [b3845] | -
3-hydroxyacyl-CoA dehydrogenase (3-oxohexadecanoyl-CoA) | 3-Oxohexadecanoyl-CoA + H+ + NADH <=> (S)-3-Hydroxyhexadecanoyl-CoA + NAD+ | cytosol | 1.1.1.35, 1.1.1.211 | fadJ [b2341] or fadB [b3846] | -
3-hydroxyacyl-CoA dehydratase (3-hydroxyhexadecanoyl-CoA) | (S)-3-Hydroxyhexadecanoyl-CoA <=> H2O + Trans-Hexadec-2-enoyl-CoA | cytosol | 4.2.1.17, 4.2.1.74 | fadJ [b2341] or fadB [b3846] | -
Acyl-CoA dehydrogenase (hexadecanoyl-CoA) | FAD + Palmitoyl-CoA (n-C16:0CoA) <=> FADH2 + Trans-Hexadec-2-enoyl-CoA | cytosol | 1.3.99.3, 1.3.8.9, 1.3.99.-, 1.3.3.6, 1.3.8.8, 1.3.8.7 | fadE [b0221] | -
3-cis-2-trans-enoyl-CoA isomerase | Hexadecenoyl-CoA (n-C16:1CoA) <=> Trans-Hexadec-2-enoyl-CoA | cytosol | 5.3.3.8 | fadB [b3846] | -
Acetyl-CoA C-acyltransferase (butanoyl-CoA) (r) | Acetyl-CoA + Butanoyl-CoA <=> 3-Oxohexanoyl-CoA + CoA | cytosol | 2.3.1.9, 2.3.1.16 | fadI [b2342] or fadA [b3845] | -
3-hydroxyacyl-CoA dehydrogenase (3-oxohexanoyl-CoA) | 3-Oxohexanoyl-CoA + H+ + NADH <=> (S)-3-Hydroxyhexanoyl-CoA + NAD+ | cytosol | 1.1.1.35, 1.1.1.211 | fadB [b3846] or fadJ [b2341] | -
Acetyl-CoA C-acyltransferase (hexanoyl-CoA) (r) | Acetyl-CoA + Hexanoyl-CoA (n-C6:0CoA) <=> 3-Oxooctanoyl-CoA + CoA | cytosol | 2.3.1.9 | fadI [b2342] or fadA [b3845] | -
3-hydroxyacyl-CoA dehydrogenase (3-oxooctanoyl-CoA) | 3-Oxooctanoyl-CoA + H+ + NADH <=> (S)-3-Hydroxyoctanoyl-CoA + NAD+ | cytosol | 1.1.1.35, 1.1.1.211 | fadB [b3846] or fadJ [b2341] | -
Acetyl-CoA C-acyltransferase (octanoyl-CoA) (r) | Acetyl-CoA + Octanoyl-CoA (n-C8:0CoA) <=> 3-Oxodecanoyl-CoA + CoA | cytosol | 2.3.1.9, 2.3.1.16 | fadI [b2342] or fadA [b3845] | -
3-hydroxyacyl-CoA dehydrogenase (3-oxodecanoyl-CoA) | 3-Oxodecanoyl-CoA + H+ + NADH <=> (S)-3-Hydroxydecanoyl-CoA + NAD+ | cytosol | 1.1.1.35, 1.1.1.211 | fadB [b3846] or fadJ [b2341] | -
Acetyl-CoA C-acyltransferase (decanoyl-CoA) (r) | Acetyl-CoA + Decanoyl-CoA (n-C10:0CoA) <=> 3-Oxododecanoyl-CoA + CoA | cytosol | 2.3.1.9 | fadA [b3845] or fadI [b2342] | -
3-hydroxyacyl-CoA dehydrogenase (3-oxododecanoyl-CoA) | 3-Oxododecanoyl-CoA + H+ + NADH <=> (S)-3-Hydroxydodecanoyl-CoA + NAD+ | cytosol | 1.1.1.35, 1.1.1.211 | fadB [b3846] or fadJ [b2341] | -
Acetyl-CoA C-acyltransferase (dodecanoyl-CoA) (r) | Acetyl-CoA + Dodecanoyl-CoA (n-C12:0CoA) <=> 3-Oxotetradecanoyl-CoA + CoA | cytosol | 2.3.1.9, 2.3.1.16 | fadI [b2342] or fadA [b3845] | -
3-hydroxyacyl-CoA dehydrogenase (3-oxotetradecanoyl-CoA) | 3-Oxotetradecanoyl-CoA + H+ + NADH <=> (S)-3-Hydroxytetradecanoyl-CoA + NAD+ | cytosol | 1.1.1.35, 1.1.1.211 | fadB [b3846] or fadJ [b2341] | -
Acetyl-CoA C-acetyltransferase | 2 Acetyl-CoA <=> Acetoacetyl-CoA + CoA | cytosol | 2.3.1.9 | atoB [b2224] or fadI [b2342] or fadA [b3845] | -
3-hydroxyacyl-CoA dehydrogenase (acetoacetyl-CoA) | Acetoacetyl-CoA + H+ + NADH <=> (S)-3-Hydroxybutanoyl-CoA + NAD+ | cytosol | 1.1.1.35 | fadB [b3846] or fadJ [b2341] | -
3-hydroxyacyl-CoA dehydratase (3-hydroxybutanoyl-CoA) | (S)-3-Hydroxybutanoyl-CoA <=> Crotonoyl-CoA + H2O | cytosol | 4.2.1.150, 4.2.1.17, 4.2.1.55 | fadJ [b2341] or fadB [b3846] | -
Acyl-CoA dehydrogenase (butanoyl-CoA) | Crotonoyl-CoA + FADH2 => Butanoyl-CoA + FAD | cytosol | - | ydiO [b1695] | -
Acyl-CoA dehydrogenase (butanoyl-CoA) | Butanoyl-CoA + FAD => Crotonoyl-CoA + FADH2 | cytosol | 1.3.99.3, 1.3.8.1, 1.3.99.-, 1.3.3.6, 1.3.8.7 | fadE [b0221] | -
Acetyl-CoA:oxalate CoA-transferase | Acetyl-CoA + Oxalate <=> Acetate + Oxalyl-CoA | cytosol | - | yfdE [b2371] | -